Organism: Escherichia coli K-12 MG1655
EC: 2.3.1.5, 2.3.1.118
General function: Involved in acetyltransferase activity
Specific function: Acetyl-CoA + an N-hydroxyarylamine = CoA + an N-acetoxyarylamine

## Reactions
Acetyl-CoA + N-Hydroxyarylamine <=> Coenzyme A + N-Acetoxyarylamine

## Metabolites
2-Aminobenzoic acid; Acetyl-CoA; Coenzyme A; N-Acetylanthranilate

## Gene Ontology
Function: acetyltransferase activity; acyltransferase activity; catalytic activity; transferase activity; transferase activity, transferring acyl groups; transferase activity, transferring acyl groups other than amino-acyl groups
Process: metabolic process

## References
PMID 9097039, PMID 9278503, PMID 16738553

Protein: N-hydroxyarylamine O-acetyltransferase (nhoA, b1463, UniProt P77567); also called Arylamine N-acetyltransferase, Arylhydroxamate N,O-acetyltransferase, NAT102